KEGG_SPLICEOSOME
Arabidopsis thaliana, PlantGSEA

Spliceosome

After transcription, eukaryotic mRNA precursors contain protein-coding exons and noncoding introns. In the following splicing, introns are excised and exons are joined by a macromolecular complex, the spliceosome. The standard spliceosome is made up of five small nuclear ribonucleoproteins (snRNPs), U1, U2, U4, U5, and U6 snRNPs, and several spliceosome-associated proteins (SAPs). Spliceosomes are not a simple stable complex, but a dynamic family of particles that assemble on the mRNA precursor and help fold it into a conformation that allows transesterification to proceed. Various spliceosome forms (e.g. A-, B- and C-complexes) have been identified.

Authors: Liming Lai and Xijin Ge
Collection: KEGG

Genes (107):
AT3G62310 cpHsc70-2 THO2 EMB2770 AT2G02570 U2B'' SmD3 emb1220 AT1G10580 AT5G40490 EMB3011 TEX1 PRP40A AT4G21110 MAC3A RH20 ATSRL1 MEE5 DRT111 AT1G60900 AT3G11500 AT5G12190 AT5G28740 Y14 LSM3A
AT1G14650 AT5G20160 AT1G20920 AT2G36130 CBP20 EMB2769 EMB2816 AT3G18790 AT2G38730 AT2G16860 SR34 AT2G43770 DOT2 AT5G02530 smB SUS2 YLS8 PRP40C ABH1 AT3G07590 ESP3 AT1G07170 EMB2765 Hsp70-2 AT2G33730
SKIP cpHsc70-1 AT3G02710 AT2G47330 AT3G05070 AT5G41770 AT5G44500 AT3G05760 MOS4 MTHSC70-2 SMP1 HSP70 EIF4A-III AT4G30330 LSM2 AT3G26560 MAC3B SAD1 ATO ERD2 U2AF35B U2A' SR30 AT2G47640 AT4G14342
RRC1 UAP56a THO1 Hsp70b RUXF AT1G28060 LSM8 HSC70-1 AT2G32600 U1-70K AT5G57370 MAC5A AT3G09440 emb1644 LSM6B SAP130a LSM3B CDC5 emb2444 PRL1 AT1G60200 AT1G03140 LIS AT2G40650 LSM6A
AT2G41020 AT4G21660 SC35 MAGO ALY4 AT4G22350 emb1507
